adenosine nucleotides degradation I

Organism: Arabidopsis thaliana
Source: AraCyc PMN 17

Identifier: PWY-6596
Pathway class: Adenosine Nucleotide Degradation
Part of: purine nucleotides degradation I (plants)
Linked pathways: urate -> urate conversion to allantoin I
References: PMID 14726515, 9414545, 14725335

Summary:
Supporting evidence for this pathway in Arabidopsis thaliana col: This pathway is on the list of Ubiquitous Plant Pathways (UPP) that was generated for the COMET project, which includes pathways that are thought to be present in all or most land plants. All UPP pathways are automatically imported into databases regardless of Pathologic predictions. Summary from MetaCyc: General Background The distinction between nucleoside degradation and salvage is not always straight forward. A general rule is that degradation pathways start with the nucleotide forms and convert them to simpler forms, eventually leading to complete mineralization, while salvage pathways start with either the nucleoside or the free base form, and convert those to the nucleotide forms. Nucleotide recycling is achieved by a combination of both types - a nucleotide is partially degraded via a degradation pathway, but the products are shuttled into a salvage pathway rather then towrds complete mineralization. About This Pathway In most plants, purine nucleotides are completely degraded to CO2 and ammonia via the ureides (S)-(+)-allantoin and allantoate. This degradation proceeds via the intermediates xanthine and urate. The initial step of AMP degradation is the conversion of AMP to IMP, which is converted to xanthine in two alternative routes, via xanthosine or hypoxanthine. The product of this pathway, urate, is converted to to (S)-(+)-allantoin as described in urate conversion to allantoin I. The plant pathway is very similar to that found in mammals. However, mammals do not have the enzyme guanosine deaminase (EC 3.5.4.15) [PMID 14725335] (see purine nucleotides degradation II (aerobic)).

Steps:
1. H+ + AMP + H2O => IMP + ammonium (EC 3.5.4.17, 3.5.4.6; AMP-DEAMINASE-RXN)
   enzyme: AMP deaminase, encoded by AT2G38280
2. IMP + H2O + NAD+ <=> XMP + NADH + H+ (EC 1.1.1.205; IMP-DEHYDROG-RXN)
   enzyme: IMP dehydrogenase, encoded by AT1G79470, AT1G16350
3. XMP + H2O => xanthosine + phosphate (EC 3.1.3.5; XMPXAN-RXN)
   no enzyme is linked to this step in the database
4. xanthosine + H2O => D-ribofuranose + xanthine (EC 3.2.2.1; RXN0-363)
   enzyme: xanthosine nucleosidase, encoded by URH1 (AT2G36310); evidence: PMID 21235647, 19293370. Note: Uridine ribohydrolase, a critical enzyme for uridine degradation, has only been recently cloned from Arabidopsis An in vitro assay with the recombinant protein revealed that uridine is the preferred substrate CITS: [19293370]|.. xanthosine was also somewhat favored with a maximal catalytic activity only about 6-fold lower than for uridine [PMID 21235647]. Inosine was hydrolyzed at a much lower rate, and adenosine was even less effective as a substrate. NSH1/URH1 can also act on methyluridine [PMID 21235647]. Cytidine was not metabolized as a substrate [PMID 19293370]. Arabidopsis NSH1 over-expression mutants have an increased capability to degrade imported uridine. miRNA- repressed mutants had decreased ability to degrade uridine [PMID 19293370].
5. IMP + H2O => inosine + phosphate (EC 3.1.3.99, 3.1.3.5; RXN-7607)
   no enzyme is linked to this step in the database
   follows step 1
6. inosine + H2O => D-ribofuranose + hypoxanthine (EC 3.2.2.2; INOSINE-NUCLEOSIDASE-RXN)
   enzyme: inosine nucleosidase, encoded by AT5G18890, AT5G18870
   enzyme: inosine nucleosidase, encoded by NSH2 (AT1G05620); located in cytosol; evidence: PMID 21235647. Note: NSH2 appears to act as an inosine-specific purine nucleosidase. Attempts to express it in a heterologous system for enzymatic characterization failed, but, overexpression of the NSH2 gene in Arabidopsis thaliana led to more than a doubling of the inosine hydrolysis activity. No other pyrimidine or purine tested in hydrolysis assays appeared to be used as substrates [PMID 21235647]. Transient over-expression of a GFP-tagged version of NSH2 in onion epidermal cells indicates that this enzyme localizes to the cytoplasm. Transcript expression analyses reveal an increase in NSH2 levels in older leaves suggesting that this protein may play a role in purine catabolic processes during leaf senescence [PMID 21235647].
   enzyme: inosine nucleosidase, encoded by NSH3 (AT5G18860); located in extracellular space, cell wall (sensu Viridiplantae); evidence: PMID 21235647. Note: NSH3 is a extracellular purine nucleosidase that appears to catalyze the hydrolysis of inosine and adenosine [PMID 21235647, 14595688, 15769804]. Although its function has not been confirmed through in vitro assays, the inosine and adenosine hydrolase activities observed in the Arabidopsis thaliana apoplast are almost completely lost in plants lacking NSH3. The enzymatic activity observed in wild type apoplasts yielded a tenfold lower maximal catalytic activity with adenosine than with inosine. Nevertheless, NSH3 may be involved in the salvage of extracellular adenosine created through extracellular ATP signaling. Consistent with that hypothesis, NSH3 transcript levels rise in response to jasmonic acid and wounding, two stimuli that may be linked to extracellular purine metabolism [PMID 21235647].
   enzyme: inosine nucleosidase, encoded by URH1 (AT2G36310); evidence: PMID 21235647, 19293370. Note: Uridine ribohydrolase, a critical enzyme for uridine degradation, has only been recently cloned from Arabidopsis An in vitro assay with the recombinant protein revealed that uridine is the preferred substrate CITS: [19293370]|.. xanthosine was also somewhat favored with a maximal catalytic activity only about 6-fold lower than for uridine [PMID 21235647]. Inosine was hydrolyzed at a much lower rate, and adenosine was even less effective as a substrate. NSH1/URH1 can also act on methyluridine [PMID 21235647]. Cytidine was not metabolized as a substrate [PMID 19293370]. Arabidopsis NSH1 over-expression mutants have an increased capability to degrade imported uridine. miRNA- repressed mutants had decreased ability to degrade uridine [PMID 19293370].
7. hypoxanthine + NAD+ + H2O => xanthine + NADH + H+ (EC 1.17.1.4; RXN-7682)
   enzyme: xanthine dehydrogenase, encoded by AT4G34890; inhibited by allopurinol, potassium cyanide, p-hydroxymercuribenzoate; evidence: PMID 14726515. Note: Arabidopsis has two xanthine dehydrogenase genes, AtXDH1 (At4G34890) and AtXDH2 (At4G34900) that are tandemly duplicated and highly homologous. Both genes are ubiquitously expressed, with AtXDH1 showing altered transcript level in response to aging, senescence, salt and cold stress, and ABA treatment. Both proteins contain a N-terminal domain for binding of two iron-sulfur clusters of the [2Fe-2S] type, followed by a FAD/NAD binding domain, and a C-terminal Moco binding domain. Heterologous expression and characterization of AtXDH1 indicated it is a strict dehydrogenase, not an oxidase. NAD+ but not molecular oxygen acted as the electron acceptor. The enzyme efficiently catalyzes the oxidation of both hypoxanthine and xanthine.
8. xanthine + NAD+ + H2O <=> urate + NADH + H+ (EC 1.17.1.4; RXN0-901)
   enzyme: xanthine dehydrogenase, encoded by AT4G37500, AT4G31196, AT3G04390, AT4G02180, AT4G34900
   enzyme: xanthine dehydrogenase, encoded by AT4G34890; evidence: PMID 14726515. Note: Arabidopsis has two xanthine dehydrogenase genes, AtXDH1 (At4G34890) and AtXDH2 (At4G34900) that are tandemly duplicated and highly homologous. Both genes are ubiquitously expressed, with AtXDH1 showing altered transcript level in response to aging, senescence, salt and cold stress, and ABA treatment. Both proteins contain a N-terminal domain for binding of two iron-sulfur clusters of the [2Fe-2S] type, followed by a FAD/NAD binding domain, and a C-terminal Moco binding domain. Heterologous expression and characterization of AtXDH1 indicated it is a strict dehydrogenase, not an oxidase. NAD+ but not molecular oxygen acted as the electron acceptor. The enzyme efficiently catalyzes the oxidation of both hypoxanthine and xanthine.
   follows step 4

Genes (21): FAC1, AT1G79470, AT1G16350, URH1, NSH4, URH2, NSH3, NSH5, XDH1, AT4G37500, AT4G31196, AT3G04390, AT4G02180, XDH2, AT2G38680, AT2G23890, AT4G14930, AT1G75210, AT5G48960, AT1G72880, SAL1
